# NCAPD3 (non-SMC condensin II complex subunit D3)

Organism: Homo sapiens
Source: CollecTRI2
Regulator class: candidate transcription cofactor
Content: signed links from curated resources and from text mining of abstracts (ExTRI2); counts in brackets are statements of an increase or a decrease

Activated targets (6):
- EZH2 (enhancer of zeste 2 polycomb repressive complex 2 subunit): ExTRI2 (4 up, 0 down); PMID 35085770
- HSPA1A (heat shock protein family A (Hsp70) member 1A): ExTRI2; PMID 11703612
- HSPB2 (heat shock protein family B (small) member 2): ExTRI2; PMID 11703612
- IL6 (interleukin 6): ExTRI2; PMID 8731113
- MALAT1 (metastasis associated lung adenocarcinoma transcript 1): ExTRI2 (4 up, 0 down); PMID 35085770
- MYC (MYC proto-oncogene, bHLH transcription factor): ExTRI2; PMID 35689245

Repressed targets (3):
- PDP1 (pyruvate dehydrogenase phosphatase catalytic subunit 1): ExTRI2; PMID 35689245
- SLC3A2 (solute carrier family 3 member 2): ExTRI2 (0 up, 2 down); PMID 25701737
- SLC7A5 (solute carrier family 7 member 5): ExTRI2 (0 up, 2 down); PMID 25701737

Targets with no sign in the literature, given a positive sign by the database's default rules (8):
- ENO1 (enolase 1): ExTRI2; PMID 35689245
- HK2 (hexokinase 2): ExTRI2; PMID 35689245
- HSP90AA1 (heat shock protein 90 alpha family class A member 1): ExTRI2; PMID 11703612
- LDHA (lactate dehydrogenase A): ExTRI2; PMID 35689245
- PDK1 (pyruvate dehydrogenase kinase 1): ExTRI2; PMID 35689245
- PDK3 (pyruvate dehydrogenase kinase 3): ExTRI2; PMID 35689245
- PKM (pyruvate kinase M1/2): ExTRI2; PMID 35689245
- SLC2A1 (solute carrier family 2 member 1): ExTRI2; PMID 35689245
